28S ribosomal subunit, mitochondrial
Organism: Bos taurus
Source: CORUM 5.0

Subunits:
DAP3
KGD4
MRPL42
MRPS10
MRPS11
MRPS14
MRPS15
MRPS16
MRPS17
MRPS18A
MRPS18B
MRPS18C
MRPS2
MRPS21
MRPS22
MRPS23
MRPS24
MRPS25
MRPS26
MRPS27
MRPS28
MRPS30
MRPS31
MRPS33
MRPS34
MRPS35
MRPS5
MRPS6
MRPS7
MRPS9